GATAD2A protein (gene GATAD2A, UniProt A7YY50, BMDBP02380)

Organism: Bos taurus
Type: enzyme
General function: Involved in sequence-specific DNA binding

Associated metabolites:
Zinc